BioModels BIOMD0000000506: vanEunen2013 - Network dynamics of fatty acid β-oxidation (time-course model) (part 3 of 3)

Organism: Rattus
Publication: PMID 23966849
Annotated as: GO:0005739, GO:0019395

vanEunen2013 - Network dynamics of fatty acid β-oxidation (time-course model)
Lipid metabolism plays an important role in the development of metabolic syndrome, a major risk factor for cardiovascular disease and diabetes. This model gives insights into the response of lipid oxidation to dietart and medical interventions. The model predicts the rate of lipid oxidation and the time course of most acyl carnitines. There are two models described in the paper, (i) steady-state model [ BIOMD0000000505 ], (ii) time-course model [ BIOMD0000000506 ]. This model corresponds to the time-course model.
This model is described in the article:
Biochemical competition makes fatty-acid β-oxidation vulnerable to substrate overload.
van Eunen K, Simons SM, Gerding A, Bleeker A, den Besten G, Touw CM, Houten SM, Groen BK, Krab K, Reijngoud DJ, Bakker BM.
PLoS Comput Biol. 2013;9(8):e1003186.
Abstract:
Fatty-acid metabolism plays a key role in acquired and inborn metabolic diseases. To obtain insight into the network dynamics of fatty-acid β-oxidation, we constructed a detailed computational model of the pathway and subjected it to a fat overload condition. The model contains reversible and saturable enzyme-kinetic equations and experimentally determined parameters for rat-liver enzymes. It was validated by adding palmitoyl CoA or palmitoyl carnitine to isolated rat-liver mitochondria: without refitting of measured parameters, the model correctly predicted the β-oxidation flux as well as the time profiles of most acyl-carnitine concentrations. Subsequently, we simulated the condition of obesity by increasing the palmitoyl-CoA concentration. At a high concentration of palmitoyl CoA the β-oxidation became overloaded: the flux dropped and metabolites accumulated. This behavior originated from the competition between acyl CoAs of different chain lengths for a set of acyl-CoA dehydrogenases with overlapping substrate specificity. This effectively induced competitive feedforward inhibition and thereby led to accumulation of CoA-ester intermediates and depletion of free CoA (CoASH). The mitochondrial [NAD⁺]/[NADH] ratio modulated the sensitivity to substrate overload, revealing a tight interplay between regulation of β-oxidation and mitochondrial respiration.

47. vmckatC12: C12KetoacylCoAMAT [VMAT] <=> C10AcylCoAMAT [VMAT] + AcetylCoAMAT [VMAT]
   modifiers: C16KetoacylCoAMAT [VMAT] (lowers the rate), C14KetoacylCoAMAT [VMAT] (lowers the rate), C10KetoacylCoAMAT [VMAT] (lowers the rate), C8KetoacylCoAMAT [VMAT] (lowers the rate), C6KetoacylCoAMAT [VMAT] (lowers the rate), C4AcetoacylCoAMAT [VMAT] (lowers the rate), CoAMAT [VMAT] (raises the rate), C16AcylCoAMAT [VMAT] (lowers the rate), C14AcylCoAMAT [VMAT] (lowers the rate), C12AcylCoAMAT [VMAT] (lowers the rate), C8AcylCoAMAT [VMAT] (lowers the rate), C6AcylCoAMAT [VMAT] (lowers the rate), C4AcylCoAMAT [VMAT] (lowers the rate), C12KetoacylCoAMAT [VMAT], C10AcylCoAMAT [VMAT], AcetylCoAMAT [VMAT]
   rate = MCKATA(sfmckatC12, Vmckat, KmmckatC12KetoacylCoAMAT, KmmckatC16KetoacylCoAMAT, KmmckatC14KetoacylCoAMAT, KmmckatC10KetoacylCoAMAT, KmmckatC8KetoacylCoAMAT, KmmckatC6KetoacylCoAMAT, KmmckatC4AcetoacylCoAMAT, KmmckatCoAMAT, KmmckatC10AcylCoAMAT, KmmckatC16AcylCoAMAT, KmmckatC14AcylCoAMAT, KmmckatC12AcylCoAMAT, KmmckatC8AcylCoAMAT, KmmckatC6AcylCoAMAT, KmmckatC4AcylCoAMAT, KmmckatAcetylCoAMAT, Keqmckat, C12KetoacylCoAMAT, C16KetoacylCoAMAT, C14KetoacylCoAMAT, C10KetoacylCoAMAT, C8KetoacylCoAMAT, C6KetoacylCoAMAT, C4AcetoacylCoAMAT, CoAMAT, C10AcylCoAMAT, C16AcylCoAMAT, C14AcylCoAMAT, C12AcylCoAMAT, C8AcylCoAMAT, C6AcylCoAMAT, C4AcylCoAMAT, AcetylCoAMAT)
   with sfmckatC12 = 0.38
48. vmckatC10: C10KetoacylCoAMAT [VMAT] <=> C8AcylCoAMAT [VMAT] + AcetylCoAMAT [VMAT]
   modifiers: C16KetoacylCoAMAT [VMAT] (lowers the rate), C14KetoacylCoAMAT [VMAT] (lowers the rate), C12KetoacylCoAMAT [VMAT] (lowers the rate), C8KetoacylCoAMAT [VMAT] (lowers the rate), C6KetoacylCoAMAT [VMAT] (lowers the rate), C4AcetoacylCoAMAT [VMAT] (lowers the rate), CoAMAT [VMAT] (raises the rate), C16AcylCoAMAT [VMAT] (lowers the rate), C14AcylCoAMAT [VMAT] (lowers the rate), C12AcylCoAMAT [VMAT] (lowers the rate), C10AcylCoAMAT [VMAT] (lowers the rate), C6AcylCoAMAT [VMAT] (lowers the rate), C4AcylCoAMAT [VMAT] (lowers the rate), C10KetoacylCoAMAT [VMAT], C8AcylCoAMAT [VMAT], AcetylCoAMAT [VMAT]
   rate = MCKATA(sfmckatC10, Vmckat, KmmckatC10KetoacylCoAMAT, KmmckatC16KetoacylCoAMAT, KmmckatC14KetoacylCoAMAT, KmmckatC12KetoacylCoAMAT, KmmckatC8KetoacylCoAMAT, KmmckatC6KetoacylCoAMAT, KmmckatC4AcetoacylCoAMAT, KmmckatCoAMAT, KmmckatC8AcylCoAMAT, KmmckatC16AcylCoAMAT, KmmckatC14AcylCoAMAT, KmmckatC12AcylCoAMAT, KmmckatC10AcylCoAMAT, KmmckatC6AcylCoAMAT, KmmckatC4AcylCoAMAT, KmmckatAcetylCoAMAT, Keqmckat, C10KetoacylCoAMAT, C16KetoacylCoAMAT, C14KetoacylCoAMAT, C12KetoacylCoAMAT, C8KetoacylCoAMAT, C6KetoacylCoAMAT, C4AcetoacylCoAMAT, CoAMAT, C8AcylCoAMAT, C16AcylCoAMAT, C14AcylCoAMAT, C12AcylCoAMAT, C10AcylCoAMAT, C6AcylCoAMAT, C4AcylCoAMAT, AcetylCoAMAT)
   with sfmckatC10 = 0.65
49. vmckatC8: C8KetoacylCoAMAT [VMAT] <=> C6AcylCoAMAT [VMAT] + AcetylCoAMAT [VMAT]
   modifiers: C16KetoacylCoAMAT [VMAT] (lowers the rate), C14KetoacylCoAMAT [VMAT] (lowers the rate), C12KetoacylCoAMAT [VMAT] (lowers the rate), C10KetoacylCoAMAT [VMAT] (lowers the rate), C6KetoacylCoAMAT [VMAT] (lowers the rate), C4AcetoacylCoAMAT [VMAT] (lowers the rate), CoAMAT [VMAT] (raises the rate), C16AcylCoAMAT [VMAT] (lowers the rate), C14AcylCoAMAT [VMAT] (lowers the rate), C12AcylCoAMAT [VMAT] (lowers the rate), C10AcylCoAMAT [VMAT] (lowers the rate), C8AcylCoAMAT [VMAT] (lowers the rate), C4AcylCoAMAT [VMAT] (lowers the rate), C8KetoacylCoAMAT [VMAT], C6AcylCoAMAT [VMAT], AcetylCoAMAT [VMAT]
   rate = MCKATA(sfmckatC8, Vmckat, KmmckatC8KetoacylCoAMAT, KmmckatC16KetoacylCoAMAT, KmmckatC14KetoacylCoAMAT, KmmckatC12KetoacylCoAMAT, KmmckatC10KetoacylCoAMAT, KmmckatC6KetoacylCoAMAT, KmmckatC4AcetoacylCoAMAT, KmmckatCoAMAT, KmmckatC6AcylCoAMAT, KmmckatC16AcylCoAMAT, KmmckatC14AcylCoAMAT, KmmckatC12AcylCoAMAT, KmmckatC10AcylCoAMAT, KmmckatC8AcylCoAMAT, KmmckatC4AcylCoAMAT, KmmckatAcetylCoAMAT, Keqmckat, C8KetoacylCoAMAT, C16KetoacylCoAMAT, C14KetoacylCoAMAT, C12KetoacylCoAMAT, C10KetoacylCoAMAT, C6KetoacylCoAMAT, C4AcetoacylCoAMAT, CoAMAT, C6AcylCoAMAT, C16AcylCoAMAT, C14AcylCoAMAT, C12AcylCoAMAT, C10AcylCoAMAT, C8AcylCoAMAT, C4AcylCoAMAT, AcetylCoAMAT)
   with sfmckatC8 = 0.81
50. vmckatC6: C6KetoacylCoAMAT [VMAT] <=> C4AcylCoAMAT [VMAT] + AcetylCoAMAT [VMAT]
   modifiers: C16KetoacylCoAMAT [VMAT] (lowers the rate), C14KetoacylCoAMAT [VMAT] (lowers the rate), C12KetoacylCoAMAT [VMAT] (lowers the rate), C10KetoacylCoAMAT [VMAT] (lowers the rate), C8KetoacylCoAMAT [VMAT] (lowers the rate), C4AcetoacylCoAMAT [VMAT] (lowers the rate), CoAMAT [VMAT] (raises the rate), C16AcylCoAMAT [VMAT] (lowers the rate), C14AcylCoAMAT [VMAT] (lowers the rate), C12AcylCoAMAT [VMAT] (lowers the rate), C10AcylCoAMAT [VMAT] (lowers the rate), C8AcylCoAMAT [VMAT] (lowers the rate), C6AcylCoAMAT [VMAT] (lowers the rate), C6KetoacylCoAMAT [VMAT], C4AcylCoAMAT [VMAT], AcetylCoAMAT [VMAT]
   rate = MCKATA(sfmckatC6, Vmckat, KmmckatC6KetoacylCoAMAT, KmmckatC16KetoacylCoAMAT, KmmckatC14KetoacylCoAMAT, KmmckatC12KetoacylCoAMAT, KmmckatC10KetoacylCoAMAT, KmmckatC8KetoacylCoAMAT, KmmckatC4AcetoacylCoAMAT, KmmckatCoAMAT, KmmckatC4AcylCoAMAT, KmmckatC16AcylCoAMAT, KmmckatC14AcylCoAMAT, KmmckatC12AcylCoAMAT, KmmckatC10AcylCoAMAT, KmmckatC8AcylCoAMAT, KmmckatC6AcylCoAMAT, KmmckatAcetylCoAMAT, Keqmckat, C6KetoacylCoAMAT, C16KetoacylCoAMAT, C14KetoacylCoAMAT, C12KetoacylCoAMAT, C10KetoacylCoAMAT, C8KetoacylCoAMAT, C4AcetoacylCoAMAT, CoAMAT, C4AcylCoAMAT, C16AcylCoAMAT, C14AcylCoAMAT, C12AcylCoAMAT, C10AcylCoAMAT, C8AcylCoAMAT, C6AcylCoAMAT, AcetylCoAMAT)
   with sfmckatC6 = 1
51. vmckatC4: C4AcetoacylCoAMAT [VMAT] <=> 2 AcetylCoAMAT [VMAT]
   modifiers: C16KetoacylCoAMAT [VMAT] (lowers the rate), C14KetoacylCoAMAT [VMAT] (lowers the rate), C12KetoacylCoAMAT [VMAT] (lowers the rate), C10KetoacylCoAMAT [VMAT] (lowers the rate), C8KetoacylCoAMAT [VMAT] (lowers the rate), C6KetoacylCoAMAT [VMAT] (lowers the rate), CoAMAT [VMAT] (raises the rate), C4AcylCoAMAT [VMAT] (lowers the rate), C16AcylCoAMAT [VMAT] (lowers the rate), C14AcylCoAMAT [VMAT] (lowers the rate), C12AcylCoAMAT [VMAT] (lowers the rate), C10AcylCoAMAT [VMAT] (lowers the rate), C8AcylCoAMAT [VMAT] (lowers the rate), C6AcylCoAMAT [VMAT] (lowers the rate), C4AcetoacylCoAMAT [VMAT], AcetylCoAMAT [VMAT]
   rate = MCKATB(sfmckatC4, Vmckat, KmmckatC4AcetoacylCoAMAT, KmmckatC16KetoacylCoAMAT, KmmckatC14KetoacylCoAMAT, KmmckatC12KetoacylCoAMAT, KmmckatC10KetoacylCoAMAT, KmmckatC8KetoacylCoAMAT, KmmckatC6KetoacylCoAMAT, KmmckatCoAMAT, KmmckatC4AcylCoAMAT, KmmckatC16AcylCoAMAT, KmmckatC14AcylCoAMAT, KmmckatC12AcylCoAMAT, KmmckatC10AcylCoAMAT, KmmckatC8AcylCoAMAT, KmmckatC6AcylCoAMAT, KmmckatAcetylCoAMAT, Keqmckat, C4AcetoacylCoAMAT, C16KetoacylCoAMAT, C14KetoacylCoAMAT, C12KetoacylCoAMAT, C10KetoacylCoAMAT, C8KetoacylCoAMAT, C6KetoacylCoAMAT, CoAMAT, C4AcylCoAMAT, C16AcylCoAMAT, C14AcylCoAMAT, C12AcylCoAMAT, C10AcylCoAMAT, C8AcylCoAMAT, C6AcylCoAMAT, AcetylCoAMAT)
   with sfmckatC4 = 0.49
52. vmtpC16: C16EnoylCoAMAT [VMAT] <=> C14AcylCoAMAT [VMAT] + AcetylCoAMAT [VMAT] + NADHMAT [VMAT]
   modifiers: C14EnoylCoAMAT [VMAT] (lowers the rate), C12EnoylCoAMAT [VMAT] (lowers the rate), C10EnoylCoAMAT [VMAT] (lowers the rate), C8EnoylCoAMAT [VMAT] (lowers the rate), NADtMAT [VMAT] (raises the rate), CoAMAT [VMAT] (raises the rate), C16AcylCoAMAT [VMAT] (lowers the rate), C12AcylCoAMAT [VMAT] (lowers the rate), C10AcylCoAMAT [VMAT] (lowers the rate), C8AcylCoAMAT [VMAT] (lowers the rate), C6AcylCoAMAT [VMAT] (lowers the rate), C4AcetoacylCoAMAT [VMAT] (lowers the rate), C16EnoylCoAMAT [VMAT], C14AcylCoAMAT [VMAT], NADHMAT [VMAT], AcetylCoAMAT [VMAT]
   rate = MTP(sfmtpC16, Vmtp, KmmtpC16EnoylCoAMAT, KmmtpC14EnoylCoAMAT, KmmtpC12EnoylCoAMAT, KmmtpC10EnoylCoAMAT, KmmtpC8EnoylCoAMAT, KmmtpNADMAT, KmmtpCoAMAT, KmmtpC14AcylCoAMAT, KmmtpC16AcylCoAMAT, KmmtpC12AcylCoAMAT, KmmtpC10AcylCoAMAT, KmmtpC8AcylCoAMAT, KmmtpC6AcylCoAMAT, KmmtpNADHMAT, KmmtpAcetylCoAMAT, KicrotC4AcetoacylCoA, Keqmtp, C16EnoylCoAMAT, C14EnoylCoAMAT, C12EnoylCoAMAT, C10EnoylCoAMAT, C8EnoylCoAMAT, NADtMAT, CoAMAT, C14AcylCoAMAT, C16AcylCoAMAT, C12AcylCoAMAT, C10AcylCoAMAT, C8AcylCoAMAT, C6AcylCoAMAT, NADHMAT, AcetylCoAMAT, C4AcetoacylCoAMAT)
   with sfmtpC16 = 1
53. vmtpC14: C14EnoylCoAMAT [VMAT] <=> C12AcylCoAMAT [VMAT] + AcetylCoAMAT [VMAT] + NADHMAT [VMAT]
   modifiers: C16EnoylCoAMAT [VMAT] (lowers the rate), C12EnoylCoAMAT [VMAT] (lowers the rate), C10EnoylCoAMAT [VMAT] (lowers the rate), C8EnoylCoAMAT [VMAT] (lowers the rate), NADtMAT [VMAT] (raises the rate), CoAMAT [VMAT] (raises the rate), C16AcylCoAMAT [VMAT] (lowers the rate), C14AcylCoAMAT [VMAT] (lowers the rate), C10AcylCoAMAT [VMAT] (lowers the rate), C8AcylCoAMAT [VMAT] (lowers the rate), C6AcylCoAMAT [VMAT] (lowers the rate), C4AcetoacylCoAMAT [VMAT] (lowers the rate), C14EnoylCoAMAT [VMAT], C12AcylCoAMAT [VMAT], NADHMAT [VMAT], AcetylCoAMAT [VMAT]
   rate = MTP(sfmtpC14, Vmtp, KmmtpC14EnoylCoAMAT, KmmtpC16EnoylCoAMAT, KmmtpC12EnoylCoAMAT, KmmtpC10EnoylCoAMAT, KmmtpC8EnoylCoAMAT, KmmtpNADMAT, KmmtpCoAMAT, KmmtpC12AcylCoAMAT, KmmtpC16AcylCoAMAT, KmmtpC14AcylCoAMAT, KmmtpC10AcylCoAMAT, KmmtpC8AcylCoAMAT, KmmtpC6AcylCoAMAT, KmmtpNADHMAT, KmmtpAcetylCoAMAT, KicrotC4AcetoacylCoA, Keqmtp, C14EnoylCoAMAT, C16EnoylCoAMAT, C12EnoylCoAMAT, C10EnoylCoAMAT, C8EnoylCoAMAT, NADtMAT, CoAMAT, C12AcylCoAMAT, C16AcylCoAMAT, C14AcylCoAMAT, C10AcylCoAMAT, C8AcylCoAMAT, C6AcylCoAMAT, NADHMAT, AcetylCoAMAT, C4AcetoacylCoAMAT)
   with sfmtpC14 = 0.9
54. vmtpC12: C12EnoylCoAMAT [VMAT] <=> C10AcylCoAMAT [VMAT] + AcetylCoAMAT [VMAT] + NADHMAT [VMAT]
   modifiers: C16EnoylCoAMAT [VMAT] (lowers the rate), C14EnoylCoAMAT [VMAT] (lowers the rate), C10EnoylCoAMAT [VMAT] (lowers the rate), C8EnoylCoAMAT [VMAT] (lowers the rate), NADtMAT [VMAT] (raises the rate), CoAMAT [VMAT] (raises the rate), C16AcylCoAMAT [VMAT] (lowers the rate), C14AcylCoAMAT [VMAT] (lowers the rate), C12AcylCoAMAT [VMAT] (lowers the rate), C8AcylCoAMAT [VMAT] (lowers the rate), C6AcylCoAMAT [VMAT] (lowers the rate), C4AcetoacylCoAMAT [VMAT] (lowers the rate), C12EnoylCoAMAT [VMAT], C10AcylCoAMAT [VMAT], NADHMAT [VMAT], AcetylCoAMAT [VMAT]
   rate = MTP(sfmtpC12, Vmtp, KmmtpC12EnoylCoAMAT, KmmtpC16EnoylCoAMAT, KmmtpC14EnoylCoAMAT, KmmtpC10EnoylCoAMAT, KmmtpC8EnoylCoAMAT, KmmtpNADMAT, KmmtpCoAMAT, KmmtpC10AcylCoAMAT, KmmtpC16AcylCoAMAT, KmmtpC14AcylCoAMAT, KmmtpC12AcylCoAMAT, KmmtpC8AcylCoAMAT, KmmtpC6AcylCoAMAT, KmmtpNADHMAT, KmmtpAcetylCoAMAT, KicrotC4AcetoacylCoA, Keqmtp, C12EnoylCoAMAT, C16EnoylCoAMAT, C14EnoylCoAMAT, C10EnoylCoAMAT, C8EnoylCoAMAT, NADtMAT, CoAMAT, C10AcylCoAMAT, C16AcylCoAMAT, C14AcylCoAMAT, C12AcylCoAMAT, C8AcylCoAMAT, C6AcylCoAMAT, NADHMAT, AcetylCoAMAT, C4AcetoacylCoAMAT)
   with sfmtpC12 = 0.81
55. vmtpC10: C10EnoylCoAMAT [VMAT] <=> C8AcylCoAMAT [VMAT] + AcetylCoAMAT [VMAT] + NADHMAT [VMAT]
   modifiers: C16EnoylCoAMAT [VMAT] (lowers the rate), C14EnoylCoAMAT [VMAT] (lowers the rate), C12EnoylCoAMAT [VMAT] (lowers the rate), C8EnoylCoAMAT [VMAT] (lowers the rate), NADtMAT [VMAT] (raises the rate), CoAMAT [VMAT] (raises the rate), C16AcylCoAMAT [VMAT] (lowers the rate), C14AcylCoAMAT [VMAT] (lowers the rate), C12AcylCoAMAT [VMAT] (lowers the rate), C10AcylCoAMAT [VMAT] (lowers the rate), C6AcylCoAMAT [VMAT] (lowers the rate), C4AcetoacylCoAMAT [VMAT] (lowers the rate), C10EnoylCoAMAT [VMAT], C8AcylCoAMAT [VMAT], NADHMAT [VMAT], AcetylCoAMAT [VMAT]
   rate = MTP(sfmtpC10, Vmtp, KmmtpC10EnoylCoAMAT, KmmtpC16EnoylCoAMAT, KmmtpC14EnoylCoAMAT, KmmtpC12EnoylCoAMAT, KmmtpC8EnoylCoAMAT, KmmtpNADMAT, KmmtpCoAMAT, KmmtpC8AcylCoAMAT, KmmtpC16AcylCoAMAT, KmmtpC14AcylCoAMAT, KmmtpC12AcylCoAMAT, KmmtpC10AcylCoAMAT, KmmtpC6AcylCoAMAT, KmmtpNADHMAT, KmmtpAcetylCoAMAT, KicrotC4AcetoacylCoA, Keqmtp, C10EnoylCoAMAT, C16EnoylCoAMAT, C14EnoylCoAMAT, C12EnoylCoAMAT, C8EnoylCoAMAT, NADtMAT, CoAMAT, C8AcylCoAMAT, C16AcylCoAMAT, C14AcylCoAMAT, C12AcylCoAMAT, C10AcylCoAMAT, C6AcylCoAMAT, NADHMAT, AcetylCoAMAT, C4AcetoacylCoAMAT)
   with sfmtpC10 = 0.73
56. vmtpC8: C8EnoylCoAMAT [VMAT] <=> C6AcylCoAMAT [VMAT] + AcetylCoAMAT [VMAT] + NADHMAT [VMAT]
   modifiers: C16EnoylCoAMAT [VMAT] (lowers the rate), C14EnoylCoAMAT [VMAT] (lowers the rate), C12EnoylCoAMAT [VMAT] (lowers the rate), C10EnoylCoAMAT [VMAT] (lowers the rate), NADtMAT [VMAT] (raises the rate), CoAMAT [VMAT] (raises the rate), C16AcylCoAMAT [VMAT] (lowers the rate), C14AcylCoAMAT [VMAT] (lowers the rate), C12AcylCoAMAT [VMAT] (lowers the rate), C10AcylCoAMAT [VMAT] (lowers the rate), C8AcylCoAMAT [VMAT] (lowers the rate), C4AcetoacylCoAMAT [VMAT] (lowers the rate), C8EnoylCoAMAT [VMAT], C6AcylCoAMAT [VMAT], NADHMAT [VMAT], AcetylCoAMAT [VMAT]
   rate = MTP(sfmtpC8, Vmtp, KmmtpC8EnoylCoAMAT, KmmtpC16EnoylCoAMAT, KmmtpC14EnoylCoAMAT, KmmtpC12EnoylCoAMAT, KmmtpC10EnoylCoAMAT, KmmtpNADMAT, KmmtpCoAMAT, KmmtpC6AcylCoAMAT, KmmtpC16AcylCoAMAT, KmmtpC14AcylCoAMAT, KmmtpC12AcylCoAMAT, KmmtpC10AcylCoAMAT, KmmtpC8AcylCoAMAT, KmmtpNADHMAT, KmmtpAcetylCoAMAT, KicrotC4AcetoacylCoA, Keqmtp, C8EnoylCoAMAT, C16EnoylCoAMAT, C14EnoylCoAMAT, C12EnoylCoAMAT, C10EnoylCoAMAT, NADtMAT, CoAMAT, C6AcylCoAMAT, C16AcylCoAMAT, C14AcylCoAMAT, C12AcylCoAMAT, C10AcylCoAMAT, C8AcylCoAMAT, NADHMAT, AcetylCoAMAT, C4AcetoacylCoAMAT)
   with sfmtpC8 = 0.34
57. vacesink: AcetylCoAMAT [VMAT] => (nothing)
   modifier: AcetylCoAMAT [VMAT]
   rate = RES(Ksacesink, AcetylCoAMAT, K1acesink)
   with K1acesink = 30 uM, Ksacesink = 6e+06 l per min per mgProtein
58. vfadhsink: FADHMAT [VMAT] => (nothing)
   modifier: FADHMAT [VMAT]
   rate = RES(Ksfadhsink, FADHMAT, K1fadhsink)
   with K1fadhsink = 0.46 uM, Ksfadhsink = 6e+06 l per min per mgProtein
59. vnadhsink: NADHMAT [VMAT] => (nothing)
   modifier: NADHMAT [VMAT]
   rate = RES(Ksnadhsink, NADHMAT, K1nadhsink)
   with K1nadhsink = 16 uM, Ksnadhsink = 6e+06 l per min per mgProtein

Rules and equations
- CoAMAT = CoAMATt - (C16AcylCoAMAT + C16EnoylCoAMAT + C16HydroxyacylCoAMAT + C16KetoacylCoAMAT + C14AcylCoAMAT + C14EnoylCoAMAT + C14HydroxyacylCoAMAT + C14KetoacylCoAMAT + C12AcylCoAMAT + C12EnoylCoAMAT + C12HydroxyacylCoAMAT + C12KetoacylCoAMAT + C10AcylCoAMAT + C10EnoylCoAMAT + C10HydroxyacylCoAMAT + C10KetoacylCoAMAT + C8AcylCoAMAT + C8EnoylCoAMAT + C8HydroxyacylCoAMAT + C8KetoacylCoAMAT + C6AcylCoAMAT + C6EnoylCoAMAT + C6HydroxyacylCoAMAT + C6KetoacylCoAMAT + C4AcylCoAMAT + C4EnoylCoAMAT + C4HydroxyacylCoAMAT + C4AcetoacylCoAMAT + AcetylCoAMAT)
- C16AcylCoACYT = 26.8 * 2.71828^((-0.18) * time)

Functions
- CPT1(sf, V, Kms1, Kms2, Kmp1, Kmp2, Ki1, Keq, S1, S2, P1, P2, I1, n) = sf * V * (S1 * S2 / (Kms1 * Kms2) - P1 * P2 / (Kms1 * Kms2 * Keq)) / ((1 + S1 / Kms1 + P1 / Kmp1 + (I1 / Ki1)^n) * (1 + S2 / Kms2 + P2 / Kmp2))
- CACT(Vf, Vr, Kms1, Kms2, Kmp1, Kmp2, Kis1, Kip2, Keq, S1, S2, P1, P2) = Vf * (S1 * S2 - P1 * P2 / Keq) / (S1 * S2 + Kms2 * S1 + Kms1 * S2 * (1 + P2 / Kip2) + Vf / (Vr * Keq) * (Kmp2 * P1 * (1 + S1 / Kis1) + P2 * (Kmp1 + P1)))
- CPT2(sf, V, Kms1, Kms2, Kms3, Kms4, Kms5, Kms6, Kms7, Kms8, Kmp1, Kmp2, Kmp3, Kmp4, Kmp5, Kmp6, Kmp7, Kmp8, Keq, S1, S2, S3, S4, S5, S6, S7, S8, P1, P2, P3, P4, P5, P6, P7, P8) = sf * V * (S1 * S8 / (Kms1 * Kms8) - P1 * P8 / (Kms1 * Kms8 * Keq)) / ((1 + S1 / Kms1 + P1 / Kmp1 + S2 / Kms2 + P2 / Kmp2 + S3 / Kms3 + P3 / Kmp3 + S4 / Kms4 + P4 / Kmp4 + S5 / Kms5 + P5 / Kmp5 + S6 / Kms6 + P6 / Kmp6 + S7 / Kms7 + P7 / Kmp7) * (1 + S8 / Kms8 + P8 / Kmp8))
- VLCAD(sf, V, Kms1, Kms2, Kms3, Kms4, Kmp1, Kmp2, Kmp3, Kmp4, Keq, S1, S2, S3, S4, P1, P2, P3, P4) = sf * V * (S1 * (S4 - P4) / (Kms1 * Kms4) - P1 * P4 / (Kms1 * Kms4 * Keq)) / ((1 + S1 / Kms1 + P1 / Kmp1 + S2 / Kms2 + P2 / Kmp2 + S3 / Kms3 + P3 / Kmp3) * (1 + (S4 - P4) / Kms4 + P4 / Kmp4))
- LCAD(sf, V, Kms1, Kms2, Kms3, Kms4, Kms5, Kms6, Kmp1, Kmp2, Kmp3, Kmp4, Kmp5, Kmp6, Keq, S1, S2, S3, S4, S5, S6, P1, P2, P3, P4, P5, P6) = sf * V * (S1 * (S6 - P6) / (Kms1 * Kms6) - P1 * P6 / (Kms1 * Kms6 * Keq)) / ((1 + S1 / Kms1 + P1 / Kmp1 + S2 / Kms2 + P2 / Kmp2 + S3 / Kms3 + P3 / Kmp3 + S4 / Kms4 + P4 / Kmp4 + S5 / Kms5 + P5 / Kmp5) * (1 + (S6 - P6) / Kms6 + P6 / Kmp6))
- MCAD(sf, V, Kms1, Kms2, Kms3, Kms4, Kms5, Kms6, Kmp1, Kmp2, Kmp3, Kmp4, Kmp5, Kmp6, Keq, S1, S2, S3, S4, S5, S6, P1, P2, P3, P4, P5, P6) = sf * V * (S1 * (S6 - P6) / (Kms1 * Kms6) - P1 * P6 / (Kms1 * Kms6 * Keq)) / ((1 + S1 / Kms1 + P1 / Kmp1 + S2 / Kms2 + P2 / Kmp2 + S3 / Kms3 + P3 / Kmp3 + S4 / Kms4 + P4 / Kmp4 + S5 / Kms5 + P5 / Kmp5) * (1 + (S6 - P6) / Kms6 + P6 / Kmp6))
- SCAD(sf, V, Kms1, Kms2, Kms3, Kmp1, Kmp2, Kmp3, Keq, S1, S2, S3, P1, P2, P3) = sf * V * (S1 * (S3 - P3) / (Kms1 * Kms3) - P1 * P3 / (Kms1 * Kms3 * Keq)) / ((1 + S1 / Kms1 + P1 / Kmp1 + S2 / Kms2 + P2 / Kmp2) * (1 + (S3 - P3) / Kms3 + P3 / Kmp3))
- CROT(sf, V, Kms1, Kms2, Kms3, Kms4, Kms5, Kms6, Kms7, Kmp1, Kmp2, Kmp3, Kmp4, Kmp5, Kmp6, Kmp7, Ki1, Keq, S1, S2, S3, S4, S5, S6, S7, P1, P2, P3, P4, P5, P6, P7, I1) = sf * V * (S1 / Kms1 - P1 / (Kms1 * Keq)) / (1 + S1 / Kms1 + P1 / Kmp1 + S2 / Kms2 + P2 / Kmp2 + S3 / Kms3 + P3 / Kmp3 + S4 / Kms4 + P4 / Kmp4 + S5 / Kms5 + P5 / Kmp5 + S6 / Kms6 + P6 / Kmp6 + S7 / Kms7 + P7 / Kmp7 + I1 / Ki1)
- MSCHAD(sf, V, Kms1, Kms2, Kms3, Kms4, Kms5, Kms6, Kms7, Kms8, Kmp1, Kmp2, Kmp3, Kmp4, Kmp5, Kmp6, Kmp7, Kmp8, Keq, S1, S2, S3, S4, S5, S6, S7, S8, P1, P2, P3, P4, P5, P6, P7, P8) = sf * V * (S1 * (S8 - P8) / (Kms1 * Kms8) - P1 * P8 / (Kms1 * Kms8 * Keq)) / ((1 + S1 / Kms1 + P1 / Kmp1 + S2 / Kms2 + P2 / Kmp2 + S3 / Kms3 + P3 / Kmp3 + S4 / Kms4 + P4 / Kmp4 + S5 / Kms5 + P5 / Kmp5 + S6 / Kms6 + P6 / Kmp6 + S7 / Kms7 + P7 / Kmp7) * (1 + (S8 - P8) / Kms8 + P8 / Kmp8))
- MCKATA(sf, V, Kms1, Kms2, Kms3, Kms4, Kms5, Kms6, Kms7, Kms8, Kmp1, Kmp2, Kmp3, Kmp4, Kmp5, Kmp6, Kmp7, Kmp8, Keq, S1, S2, S3, S4, S5, S6, S7, S8, P1, P2, P3, P4, P5, P6, P7, P8) = sf * V * (S1 * S8 / (Kms1 * Kms8) - P1 * P8 / (Kms1 * Kms8 * Keq)) / ((1 + S1 / Kms1 + P1 / Kmp1 + S2 / Kms2 + P2 / Kmp2 + S3 / Kms3 + P3 / Kmp3 + S4 / Kms4 + P4 / Kmp4 + S5 / Kms5 + P5 / Kmp5 + S6 / Kms6 + P6 / Kmp6 + S7 / Kms7 + P7 / Kmp7 + P8 / Kmp8) * (1 + S8 / Kms8 + P8 / Kmp8))
- MCKATB(sf, V, Kms1, Kms2, Kms3, Kms4, Kms5, Kms6, Kms7, Kms8, Kmp1, Kmp2, Kmp3, Kmp4, Kmp5, Kmp6, Kmp7, Kmp8, Keq, S1, S2, S3, S4, S5, S6, S7, S8, P1, P2, P3, P4, P5, P6, P7, P8) = sf * V * (S1 * S8 / (Kms1 * Kms8) - P8 * P8 / (Kms1 * Kms8 * Keq)) / ((1 + S1 / Kms1 + P1 / Kmp1 + S2 / Kms2 + P2 / Kmp2 + S3 / Kms3 + P3 / Kmp3 + S4 / Kms4 + P4 / Kmp4 + S5 / Kms5 + P5 / Kmp5 + S6 / Kms6 + P6 / Kmp6 + S7 / Kms7 + P7 / Kmp7 + P8 / Kmp8) * (1 + S8 / Kms8 + P8 / Kmp8))
- MTP(sf, V, Kms1, Kms2, Kms3, Kms4, Kms5, Kms7, Kms8, Kmp1, Kmp2, Kmp3, Kmp4, Kmp5, Kmp6, Kmp7, Kmp8, Ki1, Keq, S1, S2, S3, S4, S5, S7, S8, P1, P2, P3, P4, P5, P6, P7, P8, I1) = sf * V * (S1 * (S7 - P7) * S8 / (Kms1 * Kms7 * Kms8) - P1 * P7 * P8 / (Kms1 * Kms7 * Kms8 * Keq)) / ((1 + S1 / Kms1 + P1 / Kmp1 + S2 / Kms2 + P2 / Kmp2 + S3 / Kms3 + P3 / Kmp3 + S4 / Kms4 + P4 / Kmp4 + S5 / Kms5 + P5 / Kmp5 + P6 / Kmp6 + I1 / Ki1) * (1 + (S7 - P7) / Kms7 + P7 / Kmp7) * (1 + S8 / Kms8 + P8 / Kmp8))
- RES(Ks, S, K1) = Ks * (S - K1)

Parameters
Vfcact = 0.42 uM per min per mgProtein; Vrcact = 0.42 uM per min per mgProtein; KmcactCarMAT = 130 uM; KmcactCarCYT = 130 uM; KicactCarCYT = 200 uM; Keqcact = 1; Vcpt2 = 0.391 uM per min per mgProtein; Kmcpt2C16AcylCarMAT = 51 uM; Kmcpt2C14AcylCarMAT = 51 uM; Kmcpt2C12AcylCarMAT = 51 uM; Kmcpt2C10AcylCarMAT = 51 uM; Kmcpt2C8AcylCarMAT = 51 uM
Kmcpt2C6AcylCarMAT = 51 uM; Kmcpt2C4AcylCarMAT = 51 uM; Kmcpt2CoAMAT = 30 uM; Kmcpt2C16AcylCoAMAT = 38 uM; Kmcpt2C14AcylCoAMAT = 38 uM; Kmcpt2C12AcylCoAMAT = 38 uM; Kmcpt2C10AcylCoAMAT = 38 uM; Kmcpt2C8AcylCoAMAT = 38 uM; Kmcpt2C6AcylCoAMAT = 1000 uM; Kmcpt2C4AcylCoAMAT = 1e+06 uM; Kmcpt2CarMAT = 350 uM; Keqcpt2 = 2.22
Vvlcad = 0.008 uM per min per mgProtein; KmvlcadC16AcylCoAMAT = 6.5 uM; KmvlcadC14AcylCoAMAT = 4 uM; KmvlcadC12AcylCoAMAT = 2.7 uM; KmvlcadFAD = 0.12 uM; KmvlcadC16EnoylCoAMAT = 1.08 uM; KmvlcadC14EnoylCoAMAT = 1.08 uM; KmvlcadC12EnoylCoAMAT = 1.08 uM; KmvlcadFADH = 24.2 uM; Keqvlcad = 6; Vlcad = 0.01 uM per min per mgProtein; KmlcadC16AcylCoAMAT = 2.5 uM
KmlcadC14AcylCoAMAT = 7.4 uM; KmlcadC12AcylCoAMAT = 9 uM; KmlcadC10AcylCoAMAT = 24.3 uM; KmlcadC8AcylCoAMAT = 123 uM; KmlcadFAD = 0.12 uM; KmlcadC16EnoylCoAMAT = 1.08 uM; KmlcadC14EnoylCoAMAT = 1.08 uM; KmlcadC12EnoylCoAMAT = 1.08 uM; KmlcadC10EnoylCoAMAT = 1.08 uM; KmlcadC8EnoylCoAMAT = 1.08 uM; KmlcadFADH = 24.2 uM; Keqlcad = 6
Vmcad = 0.081 uM per min per mgProtein; KmmcadC12AcylCoAMAT = 5.7 uM; KmmcadC10AcylCoAMAT = 5.4 uM; KmmcadC8AcylCoAMAT = 4 uM; KmmcadC6AcylCoAMAT = 9.4 uM; KmmcadC4AcylCoAMAT = 135 uM; KmmcadFAD = 0.12 uM; KmmcadC12EnoylCoAMAT = 1.08 uM; KmmcadC10EnoylCoAMAT = 1.08 uM; KmmcadC8EnoylCoAMAT = 1.08 uM; KmmcadC6EnoylCoAMAT = 1.08 uM; KmmcadC4EnoylCoAMAT = 1.08 uM
KmmcadFADH = 24.2 uM; Keqmcad = 6; Vscad = 0.081 uM per min per mgProtein; KmscadC6AcylCoAMAT = 285 uM; KmscadC4AcylCoAMAT = 10.7 uM; KmscadFAD = 0.12 uM; KmscadC6EnoylCoAMAT = 1.08 uM; KmscadC4EnoylCoAMAT = 1.08 uM; KmscadFADH = 24.2 uM; Keqscad = 6; Vcrot = 3.6 uM per min per mgProtein; KmcrotC16EnoylCoAMAT = 150 uM
KmcrotC14EnoylCoAMAT = 100 uM; KmcrotC12EnoylCoAMAT = 25 uM; KmcrotC10EnoylCoAMAT = 25 uM; KmcrotC8EnoylCoAMAT = 25 uM; KmcrotC6EnoylCoAMAT = 25 uM; KmcrotC4EnoylCoAMAT = 40 uM; KmcrotC16HydroxyacylCoAMAT = 45 uM; KmcrotC14HydroxyacylCoAMAT = 45 uM; KmcrotC12HydroxyacylCoAMAT = 45 uM; KmcrotC10HydroxyacylCoAMAT = 45 uM; KmcrotC8HydroxyacylCoAMAT = 45 uM; KmcrotC6HydroxyacylCoAMAT = 45 uM
KmcrotC4HydroxyacylCoAMAT = 45 uM; KicrotC4AcetoacylCoA = 1.6 uM; Keqcrot = 3.13; Vmschad = 1 uM per min per mgProtein; KmmschadC16HydroxyacylCoAMAT = 1.5 uM; KmmschadC14HydroxyacylCoAMAT = 1.8 uM; KmmschadC12HydroxyacylCoAMAT = 3.7 uM; KmmschadC10HydroxyacylCoAMAT = 8.8 uM; KmmschadC8HydroxyacylCoAMAT = 16.3 uM; KmmschadC6HydroxyacylCoAMAT = 28.6 uM; KmmschadC4HydroxyacylCoAMAT = 69.9 uM; KmmschadNADMAT = 58.5 uM
KmmschadC16KetoacylCoAMAT = 1.4 uM; KmmschadC14KetoacylCoAMAT = 1.4 uM; KmmschadC12KetoacylCoAMAT = 1.6 uM; KmmschadC10KetoacylCoAMAT = 2.3 uM; KmmschadC8KetoacylCoAMAT = 4.1 uM; KmmschadC6KetoacylCoAMAT = 5.8 uM; KmmschadC4AcetoacylCoAMAT = 16.9 uM; KmmschadNADHMAT = 5.4 uM; Keqmschad = 0.000217; Vmckat = 0.377 uM per min per mgProtein; KmmckatC16KetoacylCoAMAT = 1.1 uM; KmmckatC14KetoacylCoAMAT = 1.2 uM
KmmckatC12KetoacylCoAMAT = 1.3 uM; KmmckatC10KetoacylCoAMAT = 2.1 uM; KmmckatC8KetoacylCoAMAT = 3.2 uM; KmmckatC6KetoacylCoAMAT = 6.7 uM; KmmckatC4AcetoacylCoAMAT = 12.4 uM; KmmckatCoAMAT = 26.6 uM; KmmckatC14AcylCoAMAT = 13.83 uM; KmmckatC16AcylCoAMAT = 13.83 uM; KmmckatC12AcylCoAMAT = 13.83 uM; KmmckatC10AcylCoAMAT = 13.83 uM; KmmckatC8AcylCoAMAT = 13.83 uM; KmmckatC6AcylCoAMAT = 13.83 uM
KmmckatC4AcylCoAMAT = 13.83 uM; KmmckatAcetylCoAMAT = 30 uM; Keqmckat = 1051; Vmtp = 2.84 uM per min per mgProtein; KmmtpC16EnoylCoAMAT = 25 uM; KmmtpC14EnoylCoAMAT = 25 uM; KmmtpC12EnoylCoAMAT = 25 uM; KmmtpC10EnoylCoAMAT = 25 uM; KmmtpC8EnoylCoAMAT = 25 uM; KmmtpNADMAT = 60 uM; KmmtpCoAMAT = 30 uM; KmmtpC14AcylCoAMAT = 13.83 uM
KmmtpC16AcylCoAMAT = 13.83 uM; KmmtpC12AcylCoAMAT = 13.83 uM; KmmtpC10AcylCoAMAT = 13.83 uM; KmmtpC8AcylCoAMAT = 13.83 uM; KmmtpC6AcylCoAMAT = 13.83 uM; KmmtpNADHMAT = 50 uM; KmmtpAcetylCoAMAT = 30 uM; Keqmtp = 0.71